Reaction: (22S)-22-hydroxycampesterol + an oxidized flavin + H2O = a reduced flavin + campesterol + O2
Not balanced or not checked.
Compounds:
- (22S)-22-hydroxycampesterol (MNXM1371627; chebi:72331), C28H48O2, charge 0, SMILES CC(C)[C@H](C)C[C@H](O)[C@@H](C)[C@H]1CC[C@H]2[C@@H]3CC=C4C[C@@H](O)CC[C@]4(C)[C@H]3CC[C@]12C
- an oxidized flavin (MNXM729100; chebi:60531), C12H8N4O2*, charge -1, SMILES [*]N1C2=CC(C)=C(C)C=C2N=C2C(=O)[N-]C(=O)N=C21
- H2O (WATER; mnx:WATER), H2O, charge 0, SMILES [H]O[H]
- a reduced flavin (MNXM728238; chebi:62787), C12H11N4O2*, charge 0, SMILES [*]N1C2=CC(C)=C(C)C=C2NC2=C1NC(=O)NC2=O
- campesterol (MNXM731577; chebi:28623), C28H48O, charge 0, SMILES CC(C)[C@H](C)CC[C@@H](C)[C@H]1CC[C@H]2[C@@H]3CC=C4C[C@@H](O)CC[C@]4(C)[C@H]3CC[C@]12C
- O2 (MNXM735438; chebi:15379), O2, charge 0, SMILES O=O

The same reaction in each source database:
- MetaCyc: campesterol + dioxygen + a reduced [NADPH-hemoprotein reductase] => (22S)-22-hydroxycampesterol + H2O + an oxidized [NADPH-hemoprotein reductase]

Names: steroid 22S-hydroxylase
EC numbers: 1.14.14.178 (steroid 22S-hydroxylase)
Source identifiers: MetaCyc RXN-4225
MetaNetX MNXR152472
